Tetrahydrofolate interconversion in Spodoptera frugiperda (Fall armyworm)

Class: One-carbon metabolism

Member: C-1-tetrahydrofolate synthase, cytoplasmic, UniProt Q27772, EC 1.5.1.5, 3.5.4.9, 6.3.4.3
  (6R)-5,10-methylene-5,6,7,8-tetrahydrofolate + NADP(+) = (6R)-5,10-methenyltetrahydrofolate + NADPH [RHEA:22812]
  (6R)-5,10-methenyltetrahydrofolate + H2O = (6R)-10-formyltetrahydrofolate + H(+) [RHEA:23700]
  (6S)-5,6,7,8-tetrahydrofolate + formate + ATP = (6R)-10-formyltetrahydrofolate + ADP + phosphate [RHEA:20221]
  Location: Cytoplasm
